Organism: Streptococcus pyogenes serotype M3 (strain SSI-1)

Sub-pathway: GMP from guanine
Step 1 of 1: Hypoxanthine-guanine phosphoribosyltransferase, gene hpt (SPs0012), UniProt P0DD41, EC 2.4.2.8
  hypoxanthine + 5-phospho-alpha-D-ribose 1-diphosphate => IMP + diphosphate [RHEA:17973]
  guanine + 5-phospho-alpha-D-ribose 1-diphosphate => GMP + diphosphate [RHEA:25424]
  Cofactors: Mg(2+)
  Location: Cytoplasm
  Evidence for the pathway: by similarity

Pathway: GMP biosynthesis via salvage pathway (purine metabolism) in Streptococcus pyogenes serotype M3 (strain SSI-1).
